Text mining of the figure suggests these Homo sapiens genes: HSR, XBP1, WASHC3, EIF2A, ULK1, TFEB, EEF2, HSF1

Caption: Schematic overview of central metabolic pathways. Arrowheads indicate the abundance of stimuli/metabolites activating respective signaling pathways (▲ upwards, high abundance/▼ downwards, low abundance). The effect of active signaling on proteostasis pathways is shown on the level of protein synthesis (blue), proteasomal and autophagosomal degradation (red), and responsiveness of stress-compensatory pathways (gray). The effect of pathway activation on the metabolic profile is indicated for anabolism (growth, proliferation) and catabolism (biomolecules, metabolites), respectively. The availability of cellular energy under physiological pathway activation is shown as loaded or empty battery icon, respectively. See text for details.
Paper: Build-UPS and break-downs: metabolism impacts on proteostasis and aging. Franziska Ottens, et al. Cell Death Differ. 2021 Feb;28(2):505-521. PMC7862225, F2
Pathway figure: Build-UPS and break-downs: metabolism impacts on proteostasis and aging
